Pathway: N(7)-methylguanine-tRNA biosynthesis
Organism: Salmonella choleraesuis (strain SC-B67)

Class: tRNA modification

Member: tRNA (guanine-N(7)-)-methyltransferase, gene trmB (SCH_3050), UniProt Q57K06, EC 2.1.1.33
  guanosine(46) in tRNA + S-adenosyl-L-methionine = N(7)-methylguanosine(46) in tRNA + S-adenosyl-L-homocysteine [RHEA:42708]
  Function: Catalyzes the formation of N(7)-methylguanine at position 46 (m7G46) in tRNA.
  Evidence for the pathway: by sequence model
